Reaction: NAD+ + Dihydrolipoylprotein <-> NADH + H+ + Lipoylprotein (SABIO-RK)
Pathways: Glycine, Serine and Threonine metabolism
KEGG Reaction: R03815
MetaNetX Reaction: MNXR144968

Pisum sativum: dihydrolipoyl dehydrogenase (EC 1.8.1.4), LPD (P31023). Source: Interaction between the lipoamide-containing H-protein and the lipoamide dehydrogenase (L-protein) of the glycine decarboxylase multienzyme system. 1. Biochemical studies (PMID 10806385).
  - Dihydrolipoylprotein + NAD+ => H+ + Lipoylprotein + NADH; tissue leaf; rate law Michaelis-Menten; pH 7.5, 30 °C; Vmax 1.717e-09 ± 5e-11 mol/s, concentration(unknown compound) 1e-08 M, concentration(NAD+) 0.003 M, Km(Dihydrolipoylprotein) 2.7e-05 ± 3e-06 M, concentration(Dihydrolipoylprotein) 2e-09 to 1.2e-08 M, kcat/Km(Dihydrolipoylprotein) 1.3e+07 ± 2e+06 M^-1 s^-1, kcat 345 ± 10 s^-1